2-dehydropantoate 2-reductase (panE, UniProt P0A9J4)

Organism: Escherichia coli K-12
EC: 1.1.1.169

Reactions catalysed:
2-dehydropantoate + NADPH + Hydrogen Ion => NADP + (R)-pantoate

Function:
Involved in oxidation-reduction process. Catalyzes the NADPH-dependent reduction of ketopantoate into pantoic acid.